DBTO (cpd25685) in ModelSEED biochemistry

formula C12H8OS, charge 0, mass 200.0; SMILES O=S1c2ccccc2-c2ccccc21; InChIKey NGDPCAMPVQYGCW-UHFFFAOYSA-N

Synonyms: DBT-sulfoxide; dibenzo[b,d]thiophene 5-oxide; dibenzothiophene 5-oxide; dibenzothiophene-5-oxide

MetaCyc CPD-943; ChEBI 23683

Formed in:
- NADH + O2 + H+ + Dibenzothiophene => H2O + NAD + DBTO (rxn24135, EC 1.14.13.-)
- O2 + FMNH2 + Dibenzothiophene => H2O + FMN + DBTO (rxn41663)
Consumed in:
- NADH + O2 + H+ + DBTO => H2O + NAD + DBTO2 (rxn24136, EC 1.14.13.-)
- O2 + FMNH2 + DBTO => H2O + FMN + DBTO2 (rxn48049)